Biochemical pathway of organosulfur compound formation in crushed garlic
Therapeutic potential of allicin against viral infections: Mechanisms and safety profile (Review). Ming-Jun Yu, et al. Exp Ther Med. 2026 Jun;31(6). PMC13093131, F1

Biochemical pathway of organosulfur compound formation in crushed garlic. DADS, diallyl disulfide; DATS, diallyl trisulfide; SAC, S-allylcysteine
